Organism: Medicago sativa (Alfalfa)

Sub-pathway: 2-dehydro-3-deoxy-D-gluconate from pectin
Step 1 of 5: Pectinesterase/pectinesterase inhibitor, UniProt Q42920, EC 3.1.1.11
  [(1->4)-alpha-D-galacturonosyl methyl ester](n) + n H2O = [(1->4)-alpha-D-galacturonosyl](n) + n methanol + n H(+) [RHEA:22380]
  Location: Secreted, cell wall

Pathway: pectin degradation (glycan metabolism) in Medicago sativa (Alfalfa).
